Data on one enzyme class from the literature (BRENDA) (part 1 of 4)
Reaction: alpha-linolenoyl-CoA + 2 ferrocytochrome b5 + O2 + 2 H+ = stearidonoyl-CoA + 2 ferricytochrome b5 + 2 H2O
Natural substrates and products in Rattus norvegicus: linoleic acid + AH2 + O2 -> gamma-linolenic acid + A + H2O [Jeffcoat 1978, Mahfouz 1981, Okayasu 1981, Garda 1984, Rodriguez 1999, Brown 2000, D'Andrea 2002]; linoleic acid + AH2 + O2 -> gamma-linolenic acid + A + H2O (DELTA6-desaturase reaction is the rate-limiting step in the conversion of linoleic acid and alpha linoleic acids to the longer, more highly unsaturated members of the n-6 and n-3 polyunsaturated fatty acids, metabolic pathway in mammalian cells) [Williard 2001]; linoleic acid + AH2 + O2 -> gamma-linolenic acid + A + H2O (important for the generation of unsaturated fatty acids, DELTA6-desaturase required for the conversion of dietary linoleic acid to arachidonic acid) [Ramanadham 2002]; palmitic acid + AH2 + O2 -> hexadec-6-enoic acid + A + H2O (key enzyme required for numerous vital functions involving distinct polyunsaturated fatty acids and polyunsaturated fatty acid-derived bioactive lipids. It seems that the biological importance of DELTA6-desaturase activity should also be considered for its newly identified role in the control of the biosynthesis of a monoenoic fatty acid (C16:1 n-10), particularly in tissues with low DELTA9-desaturase activity) [Guillou 2004]
Substrates and products in Rattus norvegicus: octadeca-9,12-dienoic acid + AH2 + O2 -> gamma-linolenic acid + A + H2O [Jeffcoat 1978, Mahfouz 1981, Okayasu 1981, Garda 1984, Rodriguez 1999, Brown 2000, Williard 2001, D'Andrea 2002, Ramanadham 2002]; linoleoyl-CoA + AH2 + O2 -> gamma-linolenoyl-CoA + A + 2 H2O [Okayasu 1981]; alpha-linolenic acid + AH2 + O2 -> stearidonic acid + A + 2 H2O [Rodriguez 1999, D'Andrea 2002, Jan 2004]; 24-carbon fatty acid + AH2 + O2 -> ? + A + H2O [D'Andrea 2002]; octadecanoate + AH2 + O2 -> ? + A + H2O [D'Andrea 2002]; linolenic acid + AH2 + O2 -> arachidonic acid + A + H2O [Ramanadham 2002]; palmitic acid + AH2 + O2 -> hexadec-6-enoic acid + A + H2O [Guillou 2004]; linoleic acid + AH2 + O2 -> gamma-linolenic acid + A + H2O [Jan 2004]; oleic acid + AH2 + O2 -> ? [Jan 2004]
Cofactors in Rattus norvegicus: cytochrome b5 (absolutely essential for DELTA6-desaturation) [Okayasu 1981]; linoleoyl-CoA (absolutely essential for DELTA6-desaturation) [Okayasu 1981]; NADH (absolutely essential for DELTA6-desaturation) [Okayasu 1981]; NADPH (absolutely essential for DELTA6-desaturation) [Okayasu 1981]
Metals and ions in Rattus norvegicus: Fe2+ (DELTA6-desaturase contains 15.1 nmol iron/mg protein) [Okayasu 1981]
Activators (+) in Rattus norvegicus: bovine serum albumin (1-10 mg/ml, stimulates enzyme activity of unwashed microsomes by 50%) [Jeffcoat 1978]; catalase (bovine catalase) [Jeffcoat 1978]; NADH-cytochrome b5 reductase (EC 1.6.2.2, absolutely essential for DELTA6-desaturation) [Okayasu 1981]; NADPH-cytochrome b5 reductase (EC 1.6.2.2, absolutely essential for DELTA6-desaturation) [Okayasu 1981]; O2 (absolutely essential for DELTA6-desaturation) [Okayasu 1981]
Inhibitors (-) in Rattus norvegicus: bathophenanthroline sulfonate (mild inhibition) [Okayasu 1981]; beta-mercaptoethanol (mild inhibition) [Okayasu 1981]; dithiothreitol (mild inhibition) [Okayasu 1981]; iron chelators [Okayasu 1981]; KCN [Okayasu 1981]; N-ethylmaleimide (only little effect) [Okayasu 1981]; p-chloromercuribenzene sulfonate [Okayasu 1981]; Tiron [Okayasu 1981]; N-ethylmaleimide [Rodriguez 1999]
KM in Rattus norvegicus: 0.045 mM for linoleoyl-CoA [Okayasu 1981]
Specific activity in Rattus norvegicus: 0.0344 µmol/min/mg [Okayasu 1981]
Localisation in Rattus norvegicus: cytoplasm [Jeffcoat 1978]; microsome (membrane-bound) [Jeffcoat 1978]; microsome [Mahfouz 1981, Brown 2000, D'Andrea 2002]; microsome (membrane) [Okayasu 1981, Garda 1984, Rodriguez 1999]; membrane bound [Watanabe 2016]
Source tissue in Rattus norvegicus: liver [Jeffcoat 1978, Mahfouz 1981, Okayasu 1981, Garda 1984, Rodriguez 1999, Brown 2000, D'Andrea 2002]; fetus [Rodriguez 1999]; brain [Williard 2001, D'Andrea 2002]; cerebellum (neurons) [Williard 2001]; epididymis [Saether 2003]; germ cell (much lower activity than in Sertoli cells) [Saether 2003]; Sertoli cell (mRNA level is upregulated by dexamethasone, follicle-stimulating hormone or cAMP) [Saether 2003]; testis [Saether 2003]; hepatocyte (treatment with myristic acid specifically increases DELTA6-desaturase activity) [Jan 2004]
Post-translational modification in Rattus norvegicus: phospholipoprotein (20-40 M phospholipid per mol of protein) [Okayasu 1981]
Variants in Rattus norvegicus: A361Q activity is significantly lower than that of wild-type enzyme [Watanabe 2016]; DELTA238P/DELTA239L activity is significantly lower than that of wild-type enzyme [Watanabe 2016]; DELTA238P/DELTA239L decreased or null DELTA6 desaturase activity [Watanabe 2016]; F166V/V167L activity is significantly lower than that of wild-type enzyme [Watanabe 2016]; F356V/S358T activity is significantly lower than that of wild-type enzyme [Watanabe 2016]; H410Y/E413K activity is significantly lower than that of wild-type enzyme [Watanabe 2016]; I192T activity is significantly lower than that of wild-type enzyme [Watanabe 2016]; K234N/S235M/L236delta decreased or null DELTA6 desaturase activity [Watanabe 2016]; K234N/S235M/L236DELTA/K444Q activity is significantly lower than that of wild-type enzyme [Watanabe 2016]; K444Q decreased or null DELTA6 desaturase activity [Watanabe 2016]; N156T/A305V/Y182F/K234N/S235M/E365K/F166V/L423F/L424A/I195L/W245V acquisition of DELTA5 desaturase activity without losing DELTA6 desaturase activity [Watanabe 2016]; N156T/A305V/Y182F/K234N/S235M/E365K/F166V/L423F/L424A/L248V/F322L/L323F/I195L/W245V acquisition of DELTA5 desaturase activity without losing DELTA6 desaturase activity [Watanabe 2016]; N156T/A305V/Y182F/K234N/S235M/E365K/F166V/L423F/L424A/L248V/F322L/L323F/I195L/W245V/L396Y/V344P acquisition of DELTA5 desaturase activity without losing DELTA6 desaturase activity [Watanabe 2016]; N156T/A305V/Y182F/K234N/S235M/E365K/F166V/L423F/L424A/L248V/F322L/L323F/I195L/W245V/L396Y/Y257H acquisition of DELTA5 desaturase activity without losing DELTA6 desaturase activity [Watanabe 2016]; N156T/A305V/Y182F/K234N/S235M/E365K/F166V/L423F/L424A/L248V/F322L/L323F/I195L/W245V/L396Y/Y257H/V344P/I284F acquisition of DELTA5 desaturase activity without losing DELTA6 desaturase activity [Watanabe 2016]; N156T/A305V/Y182F/K234N/S235M/E365K/F166V/L423F/L424A/L248V/F322L/L323F/I195L/W245V/L396Y/Y257H/V344P/I284F/F370A/I326V acquisition of DELTA5 desaturase activity without losing DELTA6 desaturase activity [Watanabe 2016]; N156T/A305V/Y182F/K234N/S235M/E365K/F166V/L423F/L424A/L248V/F322L/L323F/I195L/W245V/L396Y/Y257H/V344P/I284F/F370A/Y352N acquisition of DELTA5 desaturase activity without losing DELTA6 desaturase activity [Watanabe 2016]; N156T/A305V/Y182F/K234N/S235M/E365K/F166V/L423F/L424A/L248V/F322L/L323F/I195L/W245V/L396Y/Y257H/V344P/I284F/F370A/Y352N/I326V/Y188F/K190T acquisition of DELTA5 desaturase activity without losing DELTA6 desaturase activity [Watanabe 2016]
Variants in Rattus norvegicus: N156T/A305V/Y182F/K234N/S235M/E365K/F166V/L423F/L424A/L248V/F322L/L323F/I195L/W245V/L396Y/Y257H/V344P/I284F/F370A/Y352N/I326V/Y188F/K190T/H410Y acquisition of DELTA5 desaturase activity without losing DELTA6 desaturase activity [Watanabe 2016]; N156T/A305V/Y182F/K234N/S235M/E365K/F166V/L423F/L424A/L248V/F322L/L323F/I195L/W245V/L396Y/Y257H/V344P/I284F/F370A/Y352N/I326V/Y188F/K190T/H410Y/E413K acquisition of DELTA5 desaturase activity without losing DELTA6 desaturase activity [Watanabe 2016]; N156T/A305V/Y182F/K234N/S235M/E365K/F166V/L423F/L424A/L248V/F322L/L323F/I195L/W245V/L396Y/Y257H/V344P/I284F/Y352N/I326V/H410Y acquisition of DELTA5 desaturase activity without losing DELTA6 desaturase activity [Watanabe 2016]; N156T/A305V/Y182F/K234N/S235M/E365K/F166V/L423F/L424A/L248V/F322L/L323F/W245V acquisition of DELTA5 desaturase activity without losing DELTA6 desaturase activity [Watanabe 2016]; P246S/L247V/Y249L activity is significantly lower than that of wild-type enzyme [Watanabe 2016]; Q415E/E416S activity is significantly lower than that of wild-type enzyme [Watanabe 2016]; Q415E/E416S decreased or null DELTA6 desaturase activity [Watanabe 2016]; R216M activity is significantly lower than that of wild-type enzyme [Watanabe 2016]; R216M decreased or null DELTA6 desaturase activity [Watanabe 2016]; S209P/N211S activity is significantly lower than that of wild-type enzyme [Watanabe 2016]; S209P/N211S decreased or null DELTA6 desaturase activity [Watanabe 2016]; Y352N/R353V activity is significantly lower than that of wild-type enzyme [Watanabe 2016]
Subunits in Rattus norvegicus: monomer (1 * 66000, SDS-PAGE) [Okayasu 1981]
Molecular weight in Rattus norvegicus: 65000-68000 Da (gel filtration) [Okayasu 1981]; 66000 Da (SDS-PAGE) [Okayasu 1981]; 45000 Da (recombinant DELTA6-desaturase expressed in COS-7 cells, analysed by Western blot) [D'Andrea 2002]
pH optimum in Rattus norvegicus: 7 [Okayasu 1981]
pH range in Rattus norvegicus: 6-9 [Okayasu 1981]
Storage in Rattus norvegicus: -70°C, stored under nitrogen the enzyme is unstable, loses 80% of its activity after repeated freezing and thawing [Okayasu 1981]
Cloning in Rattus norvegicus: plasmid coding for rat delta6-desaturase constructed using pCMV for expression in mammalian cells, rat delta6-desaturase sequence, GenBank accession number AB02 1980 PCR amplified, expressed by transiently transforming COS-7 cells [D'Andrea 2002]; RT-PCR analysis of INS-1 beta-cell content of mRNA, primer pairs basedon known rat sequence [Ramanadham 2002]; expression in Saccharomyces cerevisiae [Watanabe 2016]
Natural substrates and products in Homo sapiens: linoleic acid + AH2 + O2 -> gamma-linolenic acid + A + H2O (key enzyme localized in the endoplasmic reticulum) [Rodriguez 1999]; linoleic acid + AH2 + O2 -> gamma-linolenic acid + A + H2O [Brown 2000, D'Andrea 2002]; linoleic acid + AH2 + O2 -> gamma-linolenic acid + A + H2O (DELTA6-desaturase reaction is the rate-limiting step in the conversion of linoleic acid and alpha linoleic acids to the longer, more highly unsaturated members of the n-6 and n-3 polyunsaturated fatty acids, metabolic pathway in mammalian cells) [Williard 2001]; linoleic acid + AH2 + O2 -> gamma-linolenic acid + A + H2O (important for the generation of unsaturated fatty acids, DELTA6-desaturase required for the conversion of dietary linoleic acid to arachidonic acid) [Ramanadham 2002]; palmitate + AH2 + O2 -> sapienate + A + H2O (the enzyme is a component of the lipid metabolic pathway that converts the essential fatty acids linoleate and alpha-linolenate into long-chain polyunsaturated fatty acids. The DELTA-6 desaturase/FADS2 expressed in human sebocytes catalyzes the conversion of palmitate into sapienate) [Ge 2003]; the enzyme is essential for the formation of long-chain metabolites from dietary linoleic acid and alpha-linolenic acid, but shows a slow activity in humans. A defect in the activity of DELTA6 and DELTA5 desaturases decreases the formation of gamma-linolenic acid, dihomo-gamma-linoleic acid, arachidonic acid, eicosapentaenoic acid, and docosahexaenoic acid from dietary linoleic acid, and alpha-linolenic acid. This, in turn, leads to inadequate formation of prostaglandins E1 and I3, prostacyclin, lipoxins resolvins, neuroprotectin D1, NO, and nitrolipids that have anti-inflammatory and platelet anti-aggregatory actions, inhibit leukocyte activation, augment wound healing, and resolve inflammation and thus, leads to the initiation and progression of atheroslcerosis, metabolism of essential fatty acids, overview, enzyme activity is decreased in diabetes mellitus, hypertension, hyperlipidemia, and metabolic syndrome X [Das 2007]; alpha-linolenoyl-CoA + 2 ferrocytochrome b5 + O2 + 2 H+ -> stearidonoyl-CoA + 2 ferricytochrome b5 + 2 H2O [Rezapour-Firouzi 2015]; linoleoyl-CoA + 2 ferrocytochrome b5 + O2 + 2 H+ -> gamma-linolenoyl-CoA + 2 ferricytochrome b5 + 2 H2O [Rezapour-Firouzi 2015]; D6D activity in preterm, term, and post-natals is estimated by the 20:3n-6/18:2n-6 ratio [Nagano 2016]
Substrates and products in Homo sapiens: alpha-linolenic acid + AH2 + O2 -> stearidonic acid + A + 2 H2O [Rodriguez 1999, D'Andrea 2002]; octadeca-9,12-dienoic acid + AH2 + O2 -> gamma-linolenic acid + A + H2O [Rodriguez 1999, Brown 2000, Williard 2001, D'Andrea 2002, Ramanadham 2002]; linolenic acid + AH2 + O2 -> arachidonic acid + A + H2O [Ramanadham 2002]; palmitate + AH2 + O2 -> sapienate + A + H2O [Ge 2003]; alpha-linoleic acid is converted to eicosapentaenoic acid by the enzyme, the enzyme is also active with linoleic, which is converted to gamma-linoleic acid, and oleic acid [Das 2007]
Inhibitors (-) in Homo sapiens: N-ethylmaleimide (n-3 DELTA6-desaturase is not inhibited, it increases, NEM specifically inhibits DELTA6-desaturase activity in the n-6 series, but not in the n-3-series) [Rodriguez 1999]; cholesterol [Das 2007]; saturated fatty acids [Das 2007]; trans-fats [Das 2007]; aging, diabetes, viral infection, high alcohol intake, high level cholesterol, high blood pressure, radiation, stress-related hormones, deficiencies of zinc, magnesium, biotin, the vitamins C, B6, and B3, and excessive level of trans fatty acid reduce the enzyme activity in vivo [Rezapour-Firouzi 2015]
Function in Homo sapiens: metabolism (the enzyme follows the omega3 and omega6 pathways. Regulation of surface-membrane enzymes such as delta-6-desaturase and secretory phospholipase A2 by hemp seed and evening primrose oils as well as hot-natured dietary intervention in relapsing remitting multiple sclerosis (RRMS) patients having beneficial effects in improving clinical symptoms and signs in the patients, possible mechanisms, overview) [Rezapour-Firouzi 2015]; physiological function (regulation of surface-membrane enzymes such as delta-6-desaturase and secretory phospholipase A2 by hemp seed and evening primrose oils as well as hot-natured dietary intervention in relapsing remitting multiple sclerosis (RRMS) patients having beneficial effects in improving clinical symptoms and signs in the patients, possible mechanisms, overview. FADS2 enzyme catalyzes the rate-limiting step in the biosynthetic pathways for polyunsaturated fatty acids that are incorporated into cell membranes, thereby affecting permeability, and functional propertiesof cells. There isa correlation between multile sclerosis and a rapid fall of FADS6 enzyme activity) [Rezapour-Firouzi 2015]; physiological function (the FADS2 genotype regulates delta-6 desaturase activity and inflammation in human adipose tissue, association between fatty acid metabolism and adipose tissue inflammation in the Kuopio obesity surgery study, altered interleukin-1beta and NF-kappaB pathway gene expressio, overview. D6D enzyme activity in serum triglyceride fraction correlates with interleukin-1beta expression in subcutaneous adipose tissue. Surgery-induced weight loss is correlated with genotype FADS2) [Vaittinen 2016]; polyunsaturated fatty acid profile at birth and its postnatal change, overview [Nagano 2016]; physiological function (neonates have high delta-6 desaturase (D6D) activity, which is important for regulating polyunsaturated fatty acid's (PUFA) nutritional status. At birth, preterm infants have D6D activity as high as that of term infants, D6D activity declines to about one-third at one month, then further decreases to about one-sixth at six months and remained stable until 12 months. The postnatal change in arachidonic acid exhibits a similar pattern to that of D6D activity. Docosahexaenoic acid shows a transient decrease at one month and recovers to the cord blood level at six months. Enzyme D6D may regulate PUFA profile in preterm infants, especially during the early postnatal period. Long-chain polyunsaturated fatty acids (PUFAs), such as arachidonic acid (AA) and docosahexaenoic acid (DHA), are critical nutrients for humans, as humans do not have the enzymes to synthesize PUFA from acetyl CoA, but are instead able to produce AA and DHA from precursor PUFAs, linoleic acid (LA), and alpha-linolenic acid (ALA), respectively) [Nagano 2016]
Localisation in Homo sapiens: endoplasmic reticulum [Rodriguez 1999]; microsome (membrane) [Rodriguez 1999]; microsome [Brown 2000, D'Andrea 2002]
Source tissue in Homo sapiens: fetus [Rodriguez 1999]; liver (fetal liver) [Rodriguez 1999]; liver [Brown 2000, D'Andrea 2002]; brain [Williard 2001, D'Andrea 2002]; fibroblast (skin fibroblast) [Williard 2001]; retina [Williard 2001]; sebaceous gland [Ge 2003]; skin [Ge 2003]; wide tissue distribution [Das 2007]; blood serum [Yary 2017]; adipose tissue (subcutaneous adipose tissue and visceral adipose tissue) [Vaittinen 2016]; term neonates have high delta-6 desaturase activity. At birth, preterm infants have D6D activity as high as that of term infants, D6D activity declines to about one-third at one month, then further decreases to about one-sixth at six months and remained stable until 12 months. The postnatal change in arachidonic acid exhibis a similar pattern to that of D6D activity [Nagano 2016]
Variants in Homo sapiens: genetic polymorphism of DELTA6 desaturase are naturally occuring in humans, a delivery of the gene for D6 desaturase to endothelial cells at atherosclerosis prone areas is expected to prevent/arrest the development of atherosclerosis despite the presence of hyperlipidemia, hypertension, diabetes mellitus, and at sites of shear stress of blood flow [Das 2007]
Cloning in Homo sapiens: DELTA6-desaturase gene identified in human chromosome 11 [D'Andrea 2002]; human sequence determined [Ramanadham 2002]; gene FADS2, rs174616 genotype, genotyping [Vaittinen 2016]
Application in Homo sapiens: drug development (the enzyme is a biological target for the discovery and development of pharmaceuticals to treat atherosclerosis) [Das 2007]; diagnostics (higher delta-6-desaturase activity is associated with a higher risk of developing metabolic syndrome) [Yary 2017]; nutrition (evaluating D6D activity in preterm infants is important for better nutritional management) [Nagano 2016]
Natural substrates and products in Mortierella alpina: linoleic acid + AH2 + O2 -> gamma-linolenic acid + A + H2O [Chuang 2001]; alpha-linolenoyl-CoA + 2 ferrocytochrome b5 + O2 + 2 H+ -> stearidonoyl-CoA + 2 ferricytochrome b5 + 2 H2O [Shi 2015, Shi 2016]; linoleoyl-CoA + 2 ferrocytochrome b5 + O2 + 2 H+ -> gamma-linolenoyl-CoA + 2 ferricytochrome b5 + 2 H2O [Shi 2015]; delta 6 desaturase (FADS6) is a key bifunctional enzyme desaturating linoleic acid or alpha-linolenic acid, analysis of the molecular mechanism of substrate specificity, overview [Shi 2015]; linoleoyl-CoA + 2 ferrocytochrome b5 + O2 + 2 H+ -> gamma-linolenoyl-CoA + 2 ferricytochrome b5 + 2 H2O (preferred substrate) [Shi 2016]; polyunsaturated fatty acid profiles in Mortierella alpina, the lipids are synthesized mainly via the omega6 pathway and rarely via the omega3 pathway and as a result contain low alpha-linolenoyl-CoA and eicosapentaenoic acid levels [Shi 2016]
Substrates and products in Mortierella alpina: octadeca-9,12-dienoic acid + AH2 + O2 -> gamma-linolenic acid + A + H2O [Chuang 2001]; linoleoyl-CoA + 2 ferrocytochrome b5 + O2 + 2 H+ -> gamma-linolenoyl-CoA + 2 ferricytochrome b5 + 2 H2O (preferred substrate) [Shi 2015]; the enzyme MaFADS6-I shows a substrate preference for linoleoyl-CoA, sequences between the histidine boxes I and II plays a pivotal role in substrate preference, mutational analysis, substrate specificities of wild-type and mutant enzymes, overview. When a single substrate is added, linoleoyl-CoA and alpha-linolenoyl-CoA are catalyzed by MaFADS6 with conversion rates of 45.6% and 19.6%, respectively. When linoleoyl-CoA and alpha-linolenoyl-CoA are added at the same time, the linoleoyl-CoA conversion rate reaches 58.4%, but alpha-linolenoyl-CoA conversion decreases to 2.0% [Shi 2015]
Cofactors in Mortierella alpina: cytochrome b5 (a cytochrome b5-like domain, HPGG, is located near the N terminus, which is required as an electron donor for fatty acid desaturation) [Shi 2015]; cytochrome b5 [Shi 2016]
Inhibitors (-) in Mortierella alpina: conjugated linoleic acid (all CLA isomers inhibits significantly the activity of DELTA6-desaturase, the c9,t11 isomer is the most potent inhibitor) [Chuang 2001]
Function in Mortierella alpina: metabolism (the enzyme is involved in the aerobic very long chain-polyunsaturated fatty acid biosynthetic pathways, overview) [Shi 2015]; physiological function (microbial species have different propensity for accumulating omega6- or omega3-series polyunsaturated fatty acids, which may be determined by the substrate preference of FADS6 enzyme, molecular mechanism of FADS6 substrate specificity, overview. Mortierella alpina strain ATCC 32222 synthesizes high levels of arachidonic acid) [Shi 2015]
Localisation in Mortierella alpina: membrane (prediction of transmembrane helices and topology for Ma-FADS6) [Shi 2015]; membrane [Shi 2016]
Source tissue in Mortierella alpina: growth temperatures 12-28°C [Shi 2016]; mycelium [Shi 2016]
Variants in Mortierella alpina: G390D (amino acid replacement in isoenzyme DELTA6I of DELTA6 desaturase-defective mutant strain YB214) [Abe 2005]; T375K (amino acid replacement in isoenzyme DELTA6I of DELTA6 desaturase-defective mutant strain HR95) [Abe 2005]; W314Stop (amino acid replacement in isoenzyme DELTA6I of DELTA6 desaturase-defective mutant strain ST66) [Abe 2005]; construction of chimeric mutant genes from MaFADS6 and MpFADS6 genes, the latter from Micromonas pusilla strain CCMP1545, overview. The relative conversion rate for linoleoyl-CoA remains low in all mutants compared to the wild-type enzyme [Shi 2015]; recombinant overexpression of Micromonas pusilla strain CCMP 1545 enzyme MpFADS6 in a uracil-auxotrophic Mortierella alpina strain to enhance eicosapentaenoic acid production in Mortierella alpina by favoring the omega3 pathway, using the Agrobacterium tumefaciens-mediated transformation method. The expression of MpFADS6 results in a 26.2fold increase in EPA production compared to wild-type Mortierella alpina, fatty acid profile with addition of exogenous alpha-linolenoic acid. Further enhancement of EPA production with peony seed meal, overview [Shi 2016]
Temperature optimum in Mortierella alpina: 28 °C (in vivo assay at) [Shi 2015]
Cloning in Mortierella alpina: Saccharomyces cerevisiae transformed with fungal DELTA6-desaturase gene [Chuang 2001]; DELTA6-desaturase II cDNA expressed in Aspergillus oryzae [Sakuradani 2003]; gene FADS6, sequence comparisons, recombinant expression of wild-type and mutant enzymes in Saccharomyces cerevisiae strain INVSc1, subcloning in Escherichia coli Top 10 cells [Shi 2015]

Enzyme: EC 1.14.19.3: acyl-CoA 6-desaturase.
Class: Oxidoreductases > Acting on paired donors, with incorporation or reduction of molecular oxygen > With oxidation of a pair of donors resulting in the reduction of O2 to two molecules of water
Synonyms: acyl-CoA DELTA6-desaturase, acyl-CoA desaturase, acyl-CoA-dependent DELTA6-desaturase, AsD6DES, D6 desaturase, d6-des, D6D, D6Des, DEALTA6I, delta 6 desaturase, DELTA 6-desaturase, delta 6-fatty acid desaturase, DELTA-6 desaturase, delta-6 fatty acid desaturase, DELTA-6-desaturase, DELTA6 desaturase, DELTA6 fatty acid desaturase, DELTA6 fatty acyl desaturases, DELTA6-acyl CoA desaturase, DELTA6-acyl-group desaturase, DELTA6-desaturase, DELTA6-desaturase II, DELTA6-fatty acid desaturase, DELTA6-fatty acyl-CoA desaturase, delta61, DELTA6fad_b, DES6, desaturase, fatty acid DA6-, desaturase, linoleate, DesI, EaD6DES, EC 1.14.99.25, FA desaturase 2, FADS2, FADS6, fadsd6, FAT-3, fatty acid 6-desaturase, fatty acid DA6-desaturase, fatty acid DELTA 6-desaturase, fatty acid delta-6 desaturase, fatty acid DELTA6-desaturase, fatty acid desaturase 2, fatty acid desaturase-2, GcFADS2, linoleate desaturase, linoleic acid desaturase, linoleic desaturase, linoleoyl CoA desaturase, linoleoyl-coenzyme A desaturase, long-chain fatty acid DELTA6-desaturase, MaFADS6, MaFADS6-I, Md6, MpFADS6, PiDesD6, TpFADS2
KEGG pathways: Biosynthesis of secondary metabolites; Biosynthesis of unsaturated fatty acids; Linoleic acid metabolism; alpha-Linolenic acid metabolism
MetaCyc pathways: (4Z,7Z,10Z,13Z,16Z)-docosapentaenoate biosynthesis (6-desaturase); arachidonate biosynthesis V (8-detaturase, mammals); docosahexaenoate biosynthesis III (6-desaturase, mammals); gamma-linolenate biosynthesis II (animals); icosapentaenoate biosynthesis II (6-desaturase, mammals); icosapentaenoate biosynthesis III (8-desaturase, mammals)
Protein in Rattus norvegicus: studied in [Jeffcoat 1978, Mahfouz 1981, Okayasu 1981, Garda 1984, Rodriguez 1999, Williard 2001, D'Andrea 2002, Saether 2003, Jan 2004]; Wistar BB/E n=12, Wistar BB/E n=6 [Brown 2000]; INS-1 beta-cells [Ramanadham 2002]; enzyme expressed in COS cells [Guillou 2004]; Fads2 (Q9Z122) [Watanabe 2016]
Names used in Rattus norvegicus: DELTA6 desaturase [Guillou 2004, Watanabe 2016]; FADS2 [Guillou 2004, Watanabe 2016]
Protein in Homo sapiens: human [Rodriguez 1999, Brown 2000, Williard 2001, D'Andrea 2002, Ramanadham 2002]; FADS2 (O95864) [Ge 2003, Rezapour-Firouzi 2015, Yary 2017, Vaittinen 2016]; gene FADS1 [Das 2007]; studied in [Nagano 2016]
Names used in Homo sapiens: DELTA-6 desaturase [Ge 2003, Nagano 2016]; FADS2 [Ge 2003, Rezapour-Firouzi 2015, Vaittinen 2016]; fatty acid desaturase-2 [Ge 2003]; DELTA6 desaturase [Das 2007]; DELTA6-desaturase [Das 2007]; D6 desaturase [Rezapour-Firouzi 2015]; D6D [Rezapour-Firouzi 2015, Yary 2017, Vaittinen 2016, Nagano 2016]; DELTA-6-desaturase [Rezapour-Firouzi 2015, Yary 2017]; FA desaturase 2 [Vaittinen 2016]
Protein in Mortierella alpina: studied in [Chuang 2001]; des6II (Q76LW8) (1S-4, contains two functional DELTA6-desaturase genes for DELTA6-desaturase II and DELTA6-desaturase I) [Sakuradani 2003]; 1S-4, two functional DELTA6 desaturrases, DELTA6I and DELTA6II exist in wild-type strain. DELTA6 desaturase-defective mutants strains YB214, HR95 and ST66 [Abe 2005]; Q70BL2 [Shi 2015, Shi 2016]
Names used in Mortierella alpina: DELTA6-desaturase II [Sakuradani 2003]; DEALTA6I [Abe 2005]; acyl-CoA desaturase (ambiguous) [Shi 2015]; delta 6 desaturase [Shi 2015]; delta61 [Shi 2015, Shi 2016]; FADS6 [Shi 2015, Shi 2016]; MaFADS6-I [Shi 2015, Shi 2016]; DELTA-6 desaturase [Shi 2016]; MaFADS6 [Shi 2016]

References:
[Jeffcoat 1978] Jeffcoat, R.; Dunton, A.P.; James, A.T. Evidence for the different responses of delta9-, delta6- and delta5-fatty acyl-CoA desaturases to cytoplasmic proteins (1978), Biochim. Biophys. Acta, 528, 28-35.
[Mahfouz 1981] Mahfouz, M.; Johnson, S.; Holman, R.T. Inhibition of desaturation of palmitic, linoleic and eicosa-8,11,14-trienoic acids in vitro by isomeric cis-octadecenoic acids (1981), Biochim. Biophys. Acta, 663, 58-68.
[Okayasu 1981] Okayasu, T.; Nagao, M.; Ishibashi, T.; Imai, Y. Purification and partial characterization of linoleoyl-CoA desaturase from rat liver microsomes (1981), Arch. Biochem. Biophys., 206, 21-28.
[Garda 1984] Garda, H.A.; Brenner, R.R. Short chain aliphatic alcohols increase rat-liver microsomal membrane fluidity and affect the activities of some microsomal membrane-bound enzymes (1984), Biochim. Biophys. Acta, 769, 160-170.
[Rodriguez 1999] Rodriguez, A.; Sarda, P.; Boulot, P.; Leger, C.L.; Descomps, B. Differential effect of N-ethyl maleimide on delta6-desaturase activity in human fetal liver toward fatty acids of the n-6 and n-3 series (1999), Lipids, 34, 23-30.
[Brown 2000] Brown, J.E.; Lindsay, R.M.; Riemersma, R.A. Linoleic acid metabolism in the spontaneously diabetic rat: delta6-desaturase activity vs. product/precursor ratios (2000), Lipids, 35, 1319-1323.
[Chuang 2001] Chuang, L.T.; Thurmond, J.M.; Liu, J.W.; Kirchner, S.J.; Mukerji, P.; Bray, T.M.; Huang, Y.S. Effect of conjugated linoleic acid on fungal DELTA6-desaturase activity in a transformed yeast system (2001), Lipids, 36, 139-143.
[Williard 2001] Williard, D.E.; Nwankwo, J.O.; Kaduce, T.L.; Harmon, S.D.; Irons, M.; Moser, H.W.; Raymond, G.V.; Spector, A.A. Identification of a fatty acid DELTA6-desaturase deficiency in human skin fibroblasts (2001), J. Lipid Res., 42, 501-508.
[D'Andrea 2002] D'Andrea, S.; Guillou, H.; Jan, S.; Catheline, D.; Thibault, J.N.; Bouriel, M.; Rioux, V.; Legrand, P. The same rat DELTA6-desaturase not only acts on 18- but also on 24-carbon fatty acids in very-long-chain polyunsaturated fatty acid biosynthesis (2002), Biochem. J., 364, 49-55.
[Ramanadham 2002] Ramanadham, S.; Zhang, S.; Ma, Z.; Wohltmann, M.; Bohrer, A.; Hsu, F.F.; Turk, J. DELTA6-, stearoyl CoA-, and DELTA5-desaturase enzymes are expressed in beta-cells and are altered by increases in exogenous PUFA concentrations (2002), Biochim. Biophys. Acta, 1580, 40-56.
[Guillou 2004] Guillou, H.; D'Andrea, S.; Rioux, V.; Jan, S.; Legrand, P. The surprising diversity of DELTA6-desaturase substrates (2004), Biochem. Soc. Trans., 32, 86-87.
[Saether 2003] Saether, T.; Tran, T.N.; Rootwelt, H.; Christophersen, B.O.; Haugen, T.B. Expression and regulation of DELTA5-desaturase, DELTA6-desaturase, stearoyl-coenzyme A (CoA) desaturase 1, and stearoyl-CoA desaturase 2 in rat testis (2003), Biol. Reprod., 69, 117-124.
[Sakuradani 2003] Sakuradani, E.; Shimizu, S. Gene cloning and functional analysis of a second DELTA6-fatty acid desaturase from an arachidonic acid-producing Mortierella fungus (2003), Biosci. Biotechnol. Biochem., 67, 704-711.
[Abe 2005] Abe, T.; Sakuradani, E.; Asano, T.; Kanamaru, H.; Ioka, Y.; Shimizu, S. Identification of mutation sites on DELTA6 desaturase genes from Mortierella alpina 1S-4 mutants (2005), Biosci. Biotechnol. Biochem., 69, 1021-1024.
[Ge 2003] Ge, L.; Gordon, J.S.; Hsuan, C.; Stenn, K.; Prouty, S.M. Identification of the DELTA-6 desaturase of human sebaceous glands: expression and enzyme activity (2003), J. Invest. Dermatol., 120, 707-714.
[Jan 2004] Jan, S.; Guillou, H.; D'Andrea, S.; Daval, S.; Bouriel, M.; Rioux, V.; Legrand, P. Myristic acid increases DELTA6-desaturase activity in cultured rat hepatocytes (2004), Reprod. Nutr. Dev., 44, 131-140.
[Das 2007] Das, U.N. A defect in the activity of DELTA6 and DELTA5 desaturases may be a factor in the initiation and progression of atherosclerosis (2007), Prostaglandins Leukot. Essent. Fatty Acids, 76, 251-268.
[Rezapour-Firouzi 2015] Rezapour-Firouzi, S.; Arefhosseini, S.R.; Ebrahimi-Mamaghani, M.; Baradaran, B.; Sadeghihokmabad, E.; Mostafaei, S.; Torbati, M.; Chehreh, M. Alteration of delta-6-desaturase (FADS2), secretory phospholipase-A2 (sPLA2) enzymes by Hot-nature diet with co-supplemented hemp seed, evening primrose oils intervention in multiple sclerosis patients (2015), Complement. Ther. Med., 23, 652-657 .
[Yary 2017] Yary, T.; Voutilainen, S.; Tuomainen, T.P.; Ruusunen, A.; Nurmi, T.; Virtanen, J.K. Omega-6 polyunsaturated fatty acids, serum zinc, delta-5- and delta-6-desaturase activities and incident metabolic syndrome (2017), J. Hum. Nutr. Diet., 30, 506-514 .
[Shi 2015] Shi, H.; Chen, H.; Gu, Z.; Song, Y.; Zhang, H.; Chen, W.; Chen, Y.Q. Molecular mechanism of substrate specificity for delta 6 desaturase from Mortierella alpina and Micromonas pusilla (2015), J. Lipid Res., 56, 2309-2321 .
[Vaittinen 2016] Vaittinen, M.; Walle, P.; Kuosmanen, E.; Maennistoe, V.; Kaekelae, P.; Agren, J.; Schwab, U.; Pihlajamaeki, J. FADS2 genotype regulates delta-6 desaturase activity and inflammation in human adipose tissue (2016), J. Lipid Res., 57, 56-65 .
[Watanabe 2016] Watanabe, K.; Ohno, M.; Taguchi, M.; Kawamoto, S.; Ono, K.; Aki, T. Identification of amino acid residues that determine the substrate specificity of mammalian membrane-bound front-end fatty acid desaturases (2016), J. Lipid Res., 57, 89-99 .
[Shi 2016] Shi, H.; Chen, H.; Gu, Z.; Zhang, H.; Chen, W.; Chen, Y.Q. Application of a delta-6 desaturase with alpha-linolenic acid preference on eicosapentaenoic acid production in Mortierella alpina (2016), Microb. Cell Fact., 15, 117 .
[Nagano 2016] Nagano, N.; Okada, T.; Kayama, K.; Hosono, S.; Kitamura, Y.; Takahashi, S. Delta-6 desaturase activity during the first year of life in preterm infants (2016), Prostaglandins Leukot. Essent. Fatty Acids, 115, 8-11 .